Neuroprotection by Sildenafil
Neuroprotection by Sildenafil: Neuronal Networks Potentiation in Acute Experimental Stroke. Xue‐Mei Chen, et al. CNS Neurosci Ther. 2014 Jan;20(1):40-49. PMC6493202, F6

Sildenafil improved the behavioral outcome at day 1 or day 7 poststroke (A), and reduced cerebral infarct volume 24 h after stroke (B). Infarction, the main pathophysiological outcome of cerebral ischemia, involves neuronal degeneration and necrosis. Accordingly, sildenafil could reduce the loss of neurons through a cGMP‐dependent Nogo‐R pathway to activate RhoA. RhoA further activates PTEN, which negatively regulates Akt signaling by antagonizing PIP3 (C). Meanwhile, Akt signaling could promote NGF/TrkA and BDNF/TrkB to modulate neuronal survival and control synaptic function (D). Overall, sildenafil improves neuronal networks (E) by reducing the loss of neurons and boosting neuronal function, which are all mediated by a cGMP‐dependent Nogo‐R pathway, NGF/TrkA, and BDNF/TrkB.

Possible Homo sapiens genes, matched automatically to the figure's text: RHOA, PTEN, NGF, BDNF
